Relations of Homo sapiens ANKDD1B in Comparative Toxicogenomics Database, through Pathway Commons
Gene-to-gene relations here were derived automatically, often by joining two papers through a shared chemical. They need not mean that one gene acts on the other.

ANKDD1B has its expression controlled by TGFB1 [PMID 30165855].
ANKDD1B is affected by 17beta-estradiol [PMID 30165855]; N-methyl-4-phenylpyridinium [PMID 24810058]; aristolochic acid A [PMID 33212167]; bisphenol A [PMID 31601247]; ethylparaben [PMID 37690743]; sodium arsenite [PMID 29301061].